WP5190 (SBML model, repository BiGCAT-UM/imd-pathway-curation)
Converted automatically from a diagram. The converter did not recognize some arrows, so a reaction below may stand for an inhibition or another kind of link.

In humans, creatine is synthesized in the liver, pancreas, kidney and brain. From arginine and glycine, guanidinoacetate and ornithine are formed. With S-adenosylmethionine and the help of GAMT, guanidinoacetate is converted into creatine. From the liver, pancreas, kidney and brain, creatine is exported to tissues such as skeletal muscle and brain, where it undergoes phosphorylation and serves as a short-term energy store. Creatine is transported to these tissues with the help of SLC6A8 transporter. Once formed, phosphocreatine and creatine undergo both a slow spontaneous reaction to form creatinine, which is excreted from the body via the urinary system.
This pathway was inspired by Chapter 32 of the book of Blau (ISBN 3642403360 (978-3642403361) ed. 4).
[STIMULATION:id3f81ecfb] Invalid interaction type. [ARROW:idbe4b21bd] Invalid interaction type as an input to reaction. [ARROW:ide20fae71] Invalid interaction type as an input to reaction. [ARROW:idef7c4c89] Invalid interaction type as an input to reaction. [ARROW:id3b9aaaaf] Invalid interaction type as an input to reaction. [ARROW:id59d0907a] Invalid interaction type "ARROW" as an output from reaction. [ARROW:idfe26ee3f] Invalid interaction type "ARROW" as an output from reaction. [Label:b885b] Label cannot be part of reaction. Tranforming to Unknown [Label:cdd76] Label cannot be part of reaction. Tranforming to Unknown [Label:ebf2e] Label cannot be part of reaction. Tranforming to Unknown [Label:b9a19] Label cannot be part of reaction. Tranforming to Unknown [Label:ed29a] Label cannot be part of reaction. Tranforming to Unknown [Label:b63a7] Label cannot be part of reaction. Tranforming to Unknown [-:-] Miriam data (PUBMED: 11504612) for id1db86d57 already exists. Ignoring... [-:-] Miriam data (PUBMED: 11504612) for id1db86d57 already exists. Ignoring...

Compartments:   Urinary creatinine excretion (size 1);   Creatine synthesis:
  Kidney, Liver, Pancreas, Brain (size 1); Catalysis (size 1);   Creatine uptake:
  Mainly brain, muscle (size 1); default (size 1)

Species
- Glutamate-5
-semialdehyde: symbol species_0; in   Creatine synthesis:
  Kidney, Liver, Pancreas, Brain; initial 0
- ATP [  Creatine uptake:
  Mainly brain, muscle]: symbol species_1; initial 0; CHEBI:30616
- CK [  Creatine uptake:
  Mainly brain, muscle]: symbol species_2; initial 0; UniProt P12277 CKB
- Glutamate: symbol species_3; in   Creatine synthesis:
  Kidney, Liver, Pancreas, Brain; initial 0; CHEBI:14321
- Proline: symbol species_4; in   Creatine synthesis:
  Kidney, Liver, Pancreas, Brain; initial 0; CHEBI:26271
- Ornithine: symbol species_5; in   Creatine synthesis:
  Kidney, Liver, Pancreas, Brain; initial 0; CHEBI:45453
- S-adenosylmethionine: symbol species_6; in   Creatine synthesis:
  Kidney, Liver, Pancreas, Brain; initial 0; CHEBI:15414
- Proline and 
hydroxyproline : symbol species_7; in   Creatine synthesis:
  Kidney, Liver, Pancreas, Brain; initial 0
- Urea cycle: symbol species_8; in   Creatine synthesis:
  Kidney, Liver, Pancreas, Brain; initial 0
- CK [  Creatine synthesis:
  Kidney, Liver, Pancreas, Brain]: symbol species_9; initial 0; UniProt P12277 CKB
- ADP [  Creatine synthesis:
  Kidney, Liver, Pancreas, Brain]: symbol species_10; initial 0; CHEBI:456216
- OAT: symbol species_11; in   Creatine synthesis:
  Kidney, Liver, Pancreas, Brain; initial 0; Ensembl ENSG00000065154
- Arginine: symbol species_12; in   Creatine synthesis:
  Kidney, Liver, Pancreas, Brain; initial 0; CHEBI:32682
- Creatinine [  Creatine uptake:
  Mainly brain, muscle]: symbol species_13; initial 0; CHEBI:16737
- ATP [  Creatine synthesis:
  Kidney, Liver, Pancreas, Brain]: symbol species_14; initial 0; CHEBI:30616
- Creatine
transporter
deficiency: symbol species_15; in   Creatine uptake:
  Mainly brain, muscle; initial 0; OMIM:300352
- Arginine/glycine
amidinotransferase
deficiency: symbol species_16; in   Creatine synthesis:
  Kidney, Liver, Pancreas, Brain; initial 0; OMIM:612718
- 2-oxoglutarate: symbol species_17; in   Creatine synthesis:
  Kidney, Liver, Pancreas, Brain; initial 0; CHEBI:16810
- Vitamin B6: symbol species_18; in   Creatine synthesis:
  Kidney, Liver, Pancreas, Brain; initial 0; CHEBI:27306
- ADP [  Creatine uptake:
  Mainly brain, muscle]: symbol species_19; initial 0; CHEBI:456216
- Creatinine [  Urinary creatinine excretion]: symbol species_20; initial 0; CHEBI:16737
- GATM: symbol species_21; in   Creatine synthesis:
  Kidney, Liver, Pancreas, Brain; initial 0; Ensembl ENSG00000171766. aka AGAT
- Phospho-
guanidinoacetate: symbol species_22; in   Creatine synthesis:
  Kidney, Liver, Pancreas, Brain; initial 0; CHEBI:16034
- Phosphocreatine: symbol species_23; in   Creatine uptake:
  Mainly brain, muscle; initial 0; HMDB HMDB0001511
- Pyrroline-5-carboxylate: symbol species_24; in   Creatine synthesis:
  Kidney, Liver, Pancreas, Brain; initial 0; CHEBI:15893
- Gyrate atrophy 
of choroid 
and retina: symbol species_25; in   Creatine synthesis:
  Kidney, Liver, Pancreas, Brain; initial 0; OMIM:258870
- Creatine [  Creatine synthesis:
  Kidney, Liver, Pancreas, Brain]: symbol species_26; initial 0; CHEBI:16919
- SLC6A8: symbol species_27; in   Creatine uptake:
  Mainly brain, muscle; initial 0; Ensembl ENSG00000130821
- Creatine [  Creatine uptake:
  Mainly brain, muscle]: symbol species_28; initial 0; CHEBI:16919
- Glycine: symbol species_29; in   Creatine synthesis:
  Kidney, Liver, Pancreas, Brain; initial 0; HMDB HMDB0000123
- S-Adenosylhomocysteine: symbol species_30; in   Creatine synthesis:
  Kidney, Liver, Pancreas, Brain; initial 0; CHEBI:16680
- GAMT: symbol species_31; in   Creatine synthesis:
  Kidney, Liver, Pancreas, Brain; initial 0; Ensembl ENSG00000130005
- Fanconi 
renotubular 
syndrome 1: symbol species_32; in   Creatine synthesis:
  Kidney, Liver, Pancreas, Brain; initial 0; OMIM:134600
- Guanidinoacetate: symbol species_33; in   Creatine synthesis:
  Kidney, Liver, Pancreas, Brain; initial 0; CHEBI:16344
- Ornithine 
aminotransferase 
deficiency: symbol species_34; in   Creatine synthesis:
  Kidney, Liver, Pancreas, Brain; initial 0; OMIM:613349
- Guanidinoacetate 
methyltransferase 
deficiency: symbol species_35; in   Creatine synthesis:
  Kidney, Liver, Pancreas, Brain; initial 0; OMIM:612736

Reactions
1. id9c034d15 (biochemical reaction): 2-oxoglutarate + Ornithine => Glutamate-5
-semialdehyde + Glutamate
   catalyst: OAT
   rhea 25163, PMID 17604199
   This conversion is bidirectional. I added two lines to make it more clear for the computer
2. idc14f6d1c (biochemical reaction): Glutamate-5
-semialdehyde => Pyrroline-5-carboxylate
   rhea 28237, PMID 23928095
   This conversion is bidirectional. I added two lines to make it more clear for the computer
3. id3f81ecfb: Vitamin B6 => OAT
   Supplementation with Vitamin B6 can be used to mimic a treatment strategy for GA patients, PMID: 34395527
4. idb7a75c98 (biochemical reaction): Creatine [  Creatine uptake:
  Mainly brain, muscle] + ATP [  Creatine uptake:
  Mainly brain, muscle] => Phosphocreatine + ADP [  Creatine uptake:
  Mainly brain, muscle]
   catalyst: CK [  Creatine uptake:
  Mainly brain, muscle]
   rhea 17160, PMID 5499971
   This conversion is bidirectional. I added two lines to make it more clear for the computer
5. ida310b703 (biochemical reaction): Pyrroline-5-carboxylate => Proline
   rhea 14112, PMID 12133
   This conversion is bidirectional. I added two lines to make it more clear for the computer
6. id8abb5da7 (biochemical reaction): Guanidinoacetate + ADP [  Creatine synthesis:
  Kidney, Liver, Pancreas, Brain] => Phospho-
guanidinoacetate + ATP [  Creatine synthesis:
  Kidney, Liver, Pancreas, Brain]
   catalyst: CK [  Creatine synthesis:
  Kidney, Liver, Pancreas, Brain]
   rhea 14148, PMID 13403909
   This conversion is bidirectional. I added two lines to make it more clear for the computer.
7. id1dd22822 (biochemical reaction): Creatine [  Creatine synthesis:
  Kidney, Liver, Pancreas, Brain] => Creatine [  Creatine uptake:
  Mainly brain, muscle]
   modifier: Creatine
transporter
deficiency
   catalyst: SLC6A8
8. id23097da8 (biochemical reaction): Phosphocreatine + ADP [  Creatine uptake:
  Mainly brain, muscle] => Creatine [  Creatine uptake:
  Mainly brain, muscle] + ATP [  Creatine uptake:
  Mainly brain, muscle]
   catalyst: CK [  Creatine uptake:
  Mainly brain, muscle]
   rhea 17160, PMID 5499971
   This conversion is bidirectional. I added two lines to make it more clear for the computer
9. idd160cdfe (biochemical reaction): Glutamate-5
-semialdehyde + Glutamate => 2-oxoglutarate + Gyrate atrophy 
of choroid 
and retina + Ornithine
   modifier: Ornithine 
aminotransferase 
deficiency
   catalyst: OAT
   rhea 25163, PMID 17604199
   This conversion is bidirectional. I added two lines to make it more clear for the computer.
10. id89b46eb (biochemical reaction): Phosphocreatine => Creatinine [  Creatine uptake:
  Mainly brain, muscle]
11. id1db86d57 (biochemical reaction): Arginine + Glycine => Guanidinoacetate + Ornithine + Fanconi 
renotubular 
syndrome 1
   catalyst: GATM
   modifier: Arginine/glycine
amidinotransferase
deficiency
   rhea 13202, PMID 11504612
   Directionality of reaction based on info from Rhea and reactome
12. id419d8df5 (biochemical reaction): Guanidinoacetate + S-adenosylmethionine => Creatine [  Creatine synthesis:
  Kidney, Liver, Pancreas, Brain] + S-Adenosylhomocysteine
   modifier: Guanidinoacetate 
methyltransferase 
deficiency
   catalyst: GAMT
   rhea 10657, PMID 12079381
13. iddec9a9d8 (biochemical reaction): Guanidinoacetate + ATP [  Creatine synthesis:
  Kidney, Liver, Pancreas, Brain] => Phospho-
guanidinoacetate + ADP [  Creatine synthesis:
  Kidney, Liver, Pancreas, Brain]
   catalyst: CK [  Creatine synthesis:
  Kidney, Liver, Pancreas, Brain]
   rhea 14148, PMID 13403909
   This conversion is bidirectional. I added two lines to make it more clear for the computer.
14. id7ad21c75 (catalysis): Proline and 
hydroxyproline  => Glutamate-5
-semialdehyde
15. a345b (catalysis): Ornithine => Urea cycle
16. id982f77b6 (biochemical reaction): Proline => Pyrroline-5-carboxylate
   rhea 14112, PMID 12133
   This conversion is bidirectional. I added two lines to make it more clear for the computer
17. id56c64cc3 (biochemical reaction): Creatinine [  Creatine uptake:
  Mainly brain, muscle] => Creatinine [  Urinary creatinine excretion]
18. id93e422e6 (biochemical reaction): Pyrroline-5-carboxylate => Glutamate-5
-semialdehyde
   rhea 28237, PMID 23928095
   This conversion is bidirectional. I added two lines to make it more clear for the computer
19. idf3ccbb69 (biochemical reaction): Creatine [  Creatine uptake:
  Mainly brain, muscle] => Creatinine [  Creatine uptake:
  Mainly brain, muscle]